Organism: Phoca vitulina (Harbor seal)

Member: Cytochrome c oxidase subunit 1, gene MT-CO1, UniProt Q00527, EC 7.1.1.9
  4 Fe(II)-[cytochrome c] + O2 + 8 H(+)(in) => 4 Fe(III)-[cytochrome c] + 2 H2O + 4 H(+)(out) [RHEA:11436]
  Cofactors: heme, Cu cation
  Location: Mitochondrion inner membrane; Multi-pass membrane protein
  Evidence for the pathway: by similarity

Pathway: oxidative phosphorylation (energy metabolism) in Phoca vitulina (Harbor seal).
